(E)-3-(2,3,4,5-tetrabromophenyl)acrylic acid
Mus musculus, Comparative Toxicogenomics Database, MeSH C000590659

Interactions in context:
- (E)-3-(2,3,4,5-tetrabromophenyl)acrylic acid inhibits the reaction [Cilostazol inhibits the reaction [APP protein results in decreased expression of and results in decreased activity of SIRT1 protein]] (PMID 24254769)
- (E)-3-(2,3,4,5-tetrabromophenyl)acrylic acid inhibits the reaction [Cilostazol results in increased phosphorylation of CSNK2A1 protein] (PMID 24254769)
- (E)-3-(2,3,4,5-tetrabromophenyl)acrylic acid inhibits the reaction [Cilostazol affects the expression of EP300 protein] (PMID 24254769)
